STE5 (SGD:S000002510)
Organism: Saccharomyces cerevisiae S288C
Type: Gene Ontology causal activity model

Annotated activities:
- STE5 has G-protein beta-subunit binding; input STE4 [physical interaction: PMID 7667635]
- STE5 has MAP kinase scaffold activity; input FUS3 [physical interaction: PMID 7851759]
- STE5 has MAP kinase scaffold activity [direct assay: PMID 8062390]
- STE5 has MAP kinase scaffold activity; input STE11 [physical interaction: PMID 7851759]
- STE5 has MAP kinase scaffold activity; input STE7 [physical interaction: PMID 7851759]
- STE5 acts in pheromone response MAPK cascade [direct assay: PMID 8062390]
- STE5 acts in invasive growth in response to glucose limitation [mutant phenotype: PMID 15192700]
- STE5 acts in negative regulation of MAPK cascade [mutant phenotype: PMID 16424299]
- STE5 acts in positive regulation of protein phosphorylation [direct assay: PMID 19303851]
- STE5 has phosphatidylinositol-4,5-bisphosphate binding [direct assay: PMID 16847350]
Other statements:
- STE5 (located in cytoplasm) [direct assay: PMID 11781566]
- STE5 (located in mating projection tip membrane) [direct assay: PMID 9732267]
- STE5 (located in mating projection tip) [direct assay: PMID 17952059]
- STE5 (located in nucleus) [direct assay: PMID 9732267]
- STE5 (located in plasma membrane) [mutant phenotype: PMID 16847350]